Pathway figure: Signaling the Mitochondrial Unfolded Protein Response
Paper: Signaling the Mitochondrial Unfolded Protein Response. Mark W. Pellegrino, et al. Biochim Biophys Acta. ;1833(2):410-416. PMC3393825, F1
Automatic matches of the figure's words to Homo sapiens gene names (unchecked): CLPP, HTRA2, NRF1

Caption: Activation of the UPRmt in mammalian cells occurs in response to stress originating from the mitochondrial matrix or the intermembrane space (IMS), each having distinct signal transduction pathways and transcriptional responses. Accumulation of unfolded proteins within the matrix stimulates the transcriptional up-regulation of the transcription factor CHOP via JNK2 and c-Jun [, ]. CHOP subsequently activates the transcription of genes including the quality control protease ClpP and the chaperonin Hsp60 []. Alternatively, accumulating unfolded proteins in the IMS causes activation of the kinase AKT and phosphorylation of the estrogen receptor (ERα) leading to the transcriptional up-regulation of the IMS protease Htra2 and the transcription factor NRF1 [].
